hypothetical protein (PA1488)

Organism: Pseudomonas aeruginosa PAO1
Location: Cytoplasmic
General function: oxidation-reduction process
Specific function: oxidoreductase activity